Reaction: UDP (MNXM1102128) + delphinidin 3-O-beta-D-sambubioside (MNXM1368873) = UDP-alpha-D-xylose (MNXM1363954) + delphinidin 3-O-beta-D-glucoside (MNXM1368204)
Mass and charge balanced.
Compounds:
- UDP (MNXM1102128; chebi:58223), C9H11N2O12P2, charge -3, SMILES O=C1C=CN([C@@H]2O[C@H](COP(=O)([O-])OP(=O)([O-])[O-])[C@@H](O)[C@H]2O)C(=O)N1
- delphinidin 3-O-beta-D-sambubioside (MNXM1368873; chebi:74810), C26H29O16, charge 1, SMILES OC[C@H]1O[C@@H](OC2=CC3=C(C=C(O)C=C3O)[O+]=C2C2=CC(O)=C(O)C(O)=C2)[C@H](O[C@@H]2OC[C@@H](O)[C@H](O)[C@H]2O)[C@@H](O)[C@@H]1O
- UDP-alpha-D-xylose (MNXM1363954; chebi:57632), C14H20N2O16P2, charge -2, SMILES O=C1C=CN([C@@H]2O[C@H](COP(=O)([O-])OP(=O)([O-])O[C@H]3OC[C@@H](O)[C@H](O)[C@H]3O)[C@@H](O)[C@H]2O)C(=O)N1
- delphinidin 3-O-beta-D-glucoside (MNXM1368204; chebi:144776), C21H20O12, charge 0, SMILES [O-]C1=C2C=C(O[C@@H]3O[C@H](CO)[C@@H](O)[C@H](O)[C@H]3O)C(C3=CC(O)=C(O)C(O)=C3)=[O+]C2=CC(O)=C1

The same reaction in each source database:
- KEGG: Delphinidin 3-O-glucoside + UDP-D-xylose <=> Delphinidin 3-O-beta-D-sambubioside + UDP

Names: UDP-alpha-D-xylose:delphinidin-3-O-beta-D-glucoside 2'''-O-xylosyltransferase; anthocyanidin 3-O-glucoside 2'''-O-xylosyltransferase
EC numbers: 2.4.2.51 (anthocyanidin 3-O-glucoside 2'''-O-xylosyltransferase)
Source identifiers: KEGG R10292
MetaNetX MNXR196337
